Environmental regulation of heterothallic and homothallic mating in C
Genetic and environmental control of parasexual reproduction in the pathogenic Candida species. Chengjun Cao, et al. Microbiol Mol Biol Rev. 2025 Dec 18;89(4). PMC12713413, F6

Environmental regulation of heterothallic and homothallic mating in C. albicans opaque cells. (A) Nutrients impact mating efficiency through the regulation of mating-associated genes by the cAMP/PKA pathway during heterothallic mating in C. albicans. Acidic pH inhibits the expression of MFA1 and STE2 and mating in opaque a cells. (B) Glucose depletion, oxidative stress, and atmospheric humidity regulate homothallic mating in C. albicans
